EC 2.7.1.B19: geranylgeraniol kinase (BRENDA)
Reaction: ATP + geranylgeraniol = ADP + geranylgeranyl phosphate
Class: Transferases > Transferring phosphorus-containing groups > Phosphotransferases with an alcohol group as acceptor
Synonyms: GGOH kinase
BRENDA pathways: isoprenoid biosynthesis

Protein in Sulfolobus acidocaldarius: studied in [Ohnuma 1996]
Natural substrates and products in Sulfolobus acidocaldarius: ATP + geranylgeraniol -> ADP + geranylgeranyl phosphate (all-trans-geranylgeraniol seems to be converted to its monophosphate in the membrane, and this product moves to the cytosol to undergo a second phosphorylation) [Ohnuma 1996]
Substrates and products in Sulfolobus acidocaldarius: ATP + (2E,6E)-farnesol -> ADP + (2E,6E)-farnesyl phosphate (7% of the activity compared to all-trans-geranylgeraniol. Activity is tested with membrane fraction washed with buffer to avoid contamination with soluble enzymes) [Ohnuma 1996]; ATP + all-trans-hexaprenol -> ADP + all-trans-hexaprenyl phosphate (38% of the activity compared to all-trans-geranylgeraniol. Activity is tested with membrane fraction washed with buffer to avoid contamination with soluble enzymes) [Ohnuma 1996]; ATP + all-trans-octaprenol -> ADP + all-trans-octaprenyl phosphate (24% of the activity compared to all-trans-geranylgeraniol. Activity is tested with membrane fraction washed with buffer to avoid contamination with soluble enzymes) [Ohnuma 1996]; ATP + geranylgeraniol -> ADP + geranylgeranyl phosphate (all-trans-geranylgeraniol and ATP are the best substrates, activity is tested with membrane fraction washed with buffer to avoid contamination with soluble enzymes. No formation of geranylgeranyl diphosphate is observed) [Ohnuma 1996]; CTP + geranylgeraniol -> CDP + geranylgeranyl phosphate (63% of the activity compared to ATP. Activity is tested with membrane fraction washed with buffer to avoid contamination with soluble enzymes) [Ohnuma 1996]; GTP + geranylgeraniol -> GDP + geranylgeranyl phosphate (87% of the activity compared to ATP. Activity is tested with membrane fraction washed with buffer to avoid contamination with soluble enzymes) [Ohnuma 1996]; neither geraniol nor (22E,6E,10Z,14Z,18Z,22Z,26Z,30Z,34Z,38Z)-undecaprenol are active as substrates [Ohnuma 1996]; UTP + geranylgeraniol -> UDP + geranylgeranyl phosphate (76% of the activity compared to ATP. Activity is tested with membrane fraction washed with buffer to avoid contamination with soluble enzymes) [Ohnuma 1996]
Metals and ions in Sulfolobus acidocaldarius: Co2+ (5 mM, activates. No activity in absence of cations) [Ohnuma 1996]; Mg2+ (5 mM, activates. No activity in absence of cations) [Ohnuma 1996]; Mn2+ (5 mM, activates. No activity in absence of cations) [Ohnuma 1996]; Ni2+ (5 mM, activates. No activity in absence of cations) [Ohnuma 1996]; Zn2+ (5 mM, activates. No activity in absence of cations) [Ohnuma 1996]
Inhibitors (-) in Sulfolobus acidocaldarius: EDTA [Ohnuma 1996]
KM in Sulfolobus acidocaldarius: 0.000027 mM for geranylgeraniol (pH 7.0, 55°C, assay with membrane fraction) [Ohnuma 1996]; 0.65 mM for ATP (pH 7.0, 55°C, assay with membrane fraction) [Ohnuma 1996]
Localisation in Sulfolobus acidocaldarius: membrane [Ohnuma 1996]
pH optimum in Sulfolobus acidocaldarius: 6.5-8.5 [Ohnuma 1996]
Temperature optimum in Sulfolobus acidocaldarius: 55 °C (assay at) [Ohnuma 1996]
Temperature range in Sulfolobus acidocaldarius: 70-90 °C (activity at 70% is about 40% of the activity at 90°C, no activity below 40°C) [Ohnuma 1996]
Thermal stability in Sulfolobus acidocaldarius: 80 °C (1 h, about 15% loss of activity) [Ohnuma 1996]; 95 °C (1 h, more than 90% loss of activity) [Ohnuma 1996]
Names used in Sulfolobus acidocaldarius: GGOH kinase [Ohnuma 1996]

References:
[Ohnuma 1996] Ohnuma, S.; Watanabe, M.; Nishino, T. Identification and characterization of geranylgeraniol kinase and geranylgeranyl phosphate kinase from the archaebacterium Sulfolobus acidocaldarius (1996), J. Biochem., 119, 541-547.